One subsystem of Corynebacterium tuberculostearicum strain DSM 44922 (BioModels MODEL2407310001), a genome-scale metabolic model of Corynebacterium tuberculostearicum: 2 reactions and 2 genes.
The model assigns no subsystems; reactions are grouped by the KEGG pathway of their KEGG reaction, so a group may be only a fragment of its pathway.

1. L-alanine dehydrogenase, EC 1.4.1.1
   L-Alanine + H2O + NAD+ => H+ + NADH + Ammonium + Pyruvate  (cytosol)
   Genes: WP_005324009.1

2. Phosphotransacetylase, EC 2.3.1.8
   Acetyl-CoA + Phosphate <=> Acetyl phosphate + CoA  (cytosol)
   Genes: WP_179387028.1

Subsystem: Taurine and hypotaurine metabolism